Citric Acid Cycle in Escherichia coli O157:H7 str. Sakai
Subsystem of iECs_1301, a genome-scale metabolic model of Escherichia coli O157:H7 str. Sakai. It holds 14 reactions and 21 genes.

1. Fumarate reductase, EC 1.3.99.1
   2-Demethylmenaquinol 8 + Fumarate -> 2-Demethylmenaquinone 8 + Succinate  (cytosol)
   Genes: ECs5132 and ECs5133 and ECs5134 and ECs5135
   MetaNetX MNXR99639

2. Succinyl-CoA synthetase (ADP-forming), EC 6.2.1.5
   ATP + CoA + Succinate <-> ADP + Phosphate + Succinyl-CoA  (cytosol)
   Genes: ECs0753 and ECs0754
   Rhea 17664, 17663; KEGG R00405; MetaNetX MNXR104635

3. Fumarase, EC 4.2.1.2
   Fumarate + H2O <-> L-Malate  (cytosol)
   Genes: ECs2318 or ECs2317
   Rhea 12463, 12461; KEGG R01082; MetaNetX MNXR99705

4. Malate dehydrogenase, EC 1.1.1.37, 1.1.1.299
   L-Malate + NAD+ <-> H+ + NADH + Oxaloacetate  (cytosol)
   Genes: ECs4109
   Rhea 21432, 21433; KEGG R00342; MetaNetX MNXR101439

5. Citrate synthase, EC 2.3.3.16, 2.3.3.1, 2.3.3.3
   Acetyl-CoA + H2O + Oxaloacetate -> Citrate + CoA + H+  (cytosol)
   Genes: ECs0745
   Rhea 16847, 16846; KEGG R00351; MetaNetX MNXR96920

6. Aconitase (half-reaction A, Citrate hydro-lyase), EC 4.2.1.3
   Citrate <-> Cis-Aconitate + H2O  (cytosol)
   Genes: ECs0122 or ECs1849
   Rhea 10230, 10229; KEGG R01325; MetaNetX MNXR95386

7. Aconitase (half-reaction B, Isocitrate hydro-lyase), EC 4.2.1.3
   Cis-Aconitate + H2O <-> Isocitrate  (cytosol)
   Genes: ECs0122 or ECs1849
   Rhea 22145, 22144; KEGG R01900; MetaNetX MNXR95387

8. Isocitrate dehydrogenase (NADP), EC 1.1.1.42
   Isocitrate + NADP+ <-> 2-Oxoglutarate + CO2 + NADPH  (cytosol)
   Genes: ECs1608
   Rhea 19629, 19630; KEGG R00267; MetaNetX MNXR100781

9. 2-Oxogluterate dehydrogenase, EC 1.2.1.52, 2.3.1.61, 1.8.1.4, 1.2.4.2
   2-Oxoglutarate + CoA + NAD+ -> CO2 + NADH + Succinyl-CoA  (cytosol)
   Genes: ECs0120 and ECs0751 and ECs0752
   Rhea 27789, 27788; KEGG R08549; MetaNetX MNXR95655

10. Citrate lyase, EC 4.1.3.6
   Citrate -> Acetate + Oxaloacetate  (cytosol)
   Genes: (ECs0654 and ECs0655 and ECs0656) and ECs0653
   Rhea 10763, 10762; KEGG R00362; MetaNetX MNXR96731

11. Malate oxidase, EC 1.1.5.4
   L-Malate + O2 <-> Hydrogen peroxide + Oxaloacetate  (cytosol)
   Rhea 10513, 10512; KEGG R00360; MetaNetX MNXR101715

12. Malate dehydrogenase (ubiquinone 8 as acceptor)
   L-Malate + Ubiquinone-8 -> Oxaloacetate + Ubiquinol-8  (cytosol)
   Genes: ECs3099
   Rhea 29084, 29086; MetaNetX MNXR101440

13. Malate dehydrogenase (menaquinone 8 as acceptor)
   L-Malate + Menaquinone 8 -> Menaquinol 8 + Oxaloacetate  (cytosol)
   Genes: ECs3099
   Rhea 29090, 29089; MetaNetX MNXR101441

14. Fumarate reductase
   Fumarate + Menaquinol 8 -> Menaquinone 8 + Succinate  (cytosol)
   Genes: ECs5132 and ECs5133 and ECs5134 and ECs5135
   Rhea 29216, 29215; MetaNetX MNXR99637